A pathway curated in 67 organisms.

Members:
- 1,2-beta-oligomannan phosphorylase (EC 2.4.1.340), 1 protein: [(1->2)-beta-D-mannosyl](n) + phosphate = [(1->2)-beta-D-mannosyl](n-1) + alpha-D-mannose 1-phosphate
- Beta-1,2-mannobiose phosphorylase (EC 2.4.1.339), 1 protein: beta-D-mannopyranosyl-(1->2)-D-mannopyranose + phosphate = alpha-D-mannose 1-phosphate + D-mannose

Sub-pathway: alpha-D-mannose 1-phosphate from D-fructose 6-phosphate
Step 1 of 2:
- Mannose-6-phosphate isomerase (EC 5.3.1.8), 16 proteins: D-mannose 6-phosphate = D-fructose 6-phosphate
- Alginate biosynthesis protein AlgA (EC 5.3.1.8, 2.7.7.13), 4 proteins: D-mannose 6-phosphate = D-fructose 6-phosphate; alpha-D-mannose 1-phosphate + GTP + H(+) = GDP-alpha-D-mannose + diphosphate
- Probable mannose-6-phosphate isomerase (EC 5.3.1.8), 3 proteins: D-mannose 6-phosphate = D-fructose 6-phosphate
- Xanthan biosynthesis protein XanB (EC 5.3.1.8, 2.7.7.13), 2 proteins: D-mannose 6-phosphate = D-fructose 6-phosphate; alpha-D-mannose 1-phosphate + GTP + H(+) = GDP-alpha-D-mannose + diphosphate
- Mannose-6-phosphate isomerase 1 (EC 5.3.1.8), 1 protein: D-mannose 6-phosphate = D-fructose 6-phosphate
- Mannose-6-phosphate isomerase 2 (EC 5.3.1.8), 1 protein: D-mannose 6-phosphate = D-fructose 6-phosphate
Step 2 of 2:
- Phosphomannomutase (EC 5.4.2.8), 29 proteins: alpha-D-mannose 1-phosphate = D-mannose 6-phosphate
- Phosphomannomutase 2 (EC 5.4.2.8), 5 proteins: alpha-D-mannose 1-phosphate = D-mannose 6-phosphate
- Phosphomannomutase/phosphoglucomutase (EC 5.4.2.2, 5.4.2.8), 4 proteins: alpha-D-mannose 1-phosphate = D-mannose 6-phosphate; alpha-D-glucose 1-phosphate = alpha-D-glucose 6-phosphate
- Phosphomannomutase 1 (EC 5.4.2.8), 3 proteins: alpha-D-mannose 1-phosphate = D-mannose 6-phosphate
- Phosphohexose mutases (EC 5.4.2.2, 5.4.2.8), 2 proteins: alpha-D-glucose 1-phosphate = alpha-D-glucose 6-phosphate; alpha-D-mannose 1-phosphate = D-mannose 6-phosphate
- Probable phosphomannomutase (EC 5.4.2.8), 1 protein: alpha-D-mannose 1-phosphate = D-mannose 6-phosphate
- Phosphomannomutase (EC 5.4.2.8, 5.4.2.2), 1 protein: alpha-D-mannose 1-phosphate = D-mannose 6-phosphate; alpha-D-glucose 1-phosphate = alpha-D-glucose 6-phosphate

Sub-pathway: GDP-alpha-D-mannose from alpha-D-mannose 1-phosphate (GTP route)
Step 1 of 1:
- Mannose-1-phosphate guanyltransferase (EC 2.7.7.13), 16 proteins: alpha-D-mannose 1-phosphate + GTP + H(+) = GDP-alpha-D-mannose + diphosphate
- Mannose-1-phosphate guanylyltransferase catalytic subunit beta (EC 2.7.7.13), 11 proteins: alpha-D-mannose 1-phosphate + GTP + H(+) = GDP-alpha-D-mannose + diphosphate
- Mannose-1-phosphate guanylyltransferase (EC 2.7.7.13), 7 proteins: alpha-D-mannose 1-phosphate + GTP + H(+) = GDP-alpha-D-mannose + diphosphate
- Alginate biosynthesis protein AlgA (EC 5.3.1.8, 2.7.7.13), 4 proteins: D-mannose 6-phosphate = D-fructose 6-phosphate; alpha-D-mannose 1-phosphate + GTP + H(+) = GDP-alpha-D-mannose + diphosphate
- Probable mannose-1-phosphate guanylyltransferase 2 (EC 2.7.7.13), 2 proteins: alpha-D-mannose 1-phosphate + GTP + H(+) = GDP-alpha-D-mannose + diphosphate
- Probable mannose-1-phosphate guanylyltransferase 3 (EC 2.7.7.13), 2 proteins: alpha-D-mannose 1-phosphate + GTP + H(+) = GDP-alpha-D-mannose + diphosphate
- Mannose-1-phosphate guanylyltransferase 1 (EC 2.7.7.13), 2 proteins: alpha-D-mannose 1-phosphate + GTP + H(+) = GDP-alpha-D-mannose + diphosphate
- Xanthan biosynthesis protein XanB (EC 5.3.1.8, 2.7.7.13), 2 proteins: D-mannose 6-phosphate = D-fructose 6-phosphate; alpha-D-mannose 1-phosphate + GTP + H(+) = GDP-alpha-D-mannose + diphosphate
- Mannose-1-phosphate guanylyltransferase regulatory subunit alpha-A, 1 protein
- Mannose-1-phosphate guanylyltransferase regulatory subunit alpha-B, 1 protein
- Mannose-1-phosphate guanyltransferase alpha-A (EC 2.7.7.13), 1 protein: alpha-D-mannose 1-phosphate + GTP + H(+) = GDP-alpha-D-mannose + diphosphate
- Mannose-1-phosphate guanyltransferase alpha-B (EC 2.7.7.13), 1 protein: alpha-D-mannose 1-phosphate + GTP + H(+) = GDP-alpha-D-mannose + diphosphate
- Mannose-1-phosphate guanyltransferase beta-A (EC 2.7.7.13), 1 protein: alpha-D-mannose 1-phosphate + GTP + H(+) = GDP-alpha-D-mannose + diphosphate
- Mannose-1-phosphate guanyltransferase beta-B (EC 2.7.7.13), 1 protein: alpha-D-mannose 1-phosphate + GTP + H(+) = GDP-alpha-D-mannose + diphosphate
- Probable mannose-1-phosphate guanylyltransferase 1 (EC 2.7.7.13), 1 protein: alpha-D-mannose 1-phosphate + GTP + H(+) = GDP-alpha-D-mannose + diphosphate
- Mannose-1-phosphate guanylyltransferase 2 (EC 2.7.7.13), 1 protein: alpha-D-mannose 1-phosphate + GTP + H(+) = GDP-alpha-D-mannose + diphosphate
- Mannose-1-phosphate guanylyltransferase ManC (EC 2.7.7.13), 1 protein: alpha-D-mannose 1-phosphate + GTP + H(+) = GDP-alpha-D-mannose + diphosphate
- Mannose-1-phosphate guanylyltransferase RfbM (EC 2.7.7.13), 1 protein: alpha-D-mannose 1-phosphate + GTP + H(+) = GDP-alpha-D-mannose + diphosphate
- Mannose-1-phosphate guanyltransferase 1 (EC 2.7.7.13), 1 protein: alpha-D-mannose 1-phosphate + GTP + H(+) = GDP-alpha-D-mannose + diphosphate
- Mannose-1-phosphate guanyltransferase 2 (EC 2.7.7.13), 1 protein: alpha-D-mannose 1-phosphate + GTP + H(+) = GDP-alpha-D-mannose + diphosphate
- Probable mannose-1-phosphate guanyltransferase (EC 2.7.7.13), 1 protein: alpha-D-mannose 1-phosphate + GTP + H(+) = GDP-alpha-D-mannose + diphosphate
- Putative mannose-1-phosphate guanylyltransferase (EC 2.7.7.13), 1 protein: alpha-D-mannose 1-phosphate + GTP + H(+) = GDP-alpha-D-mannose + diphosphate

Pathway: GDP-alpha-D-mannose biosynthesis (nucleotide-sugar biosynthesis).
